RPN1 (SGD:S000001069)
Organism: Saccharomyces cerevisiae S288C
Type: Gene Ontology causal activity model

Annotated activities:
- RPN1 acts in ubiquitin-dependent protein catabolic process [author statement supported by traceable reference: PMID 9697412]
- RPN1 has protein-macromolecule adaptor activity; input RAD23 [physical interaction: PMID 12198498]
Other statements:
- RPN1 (contributes to endopeptidase activity) [author statement supported by traceable reference: PMID 8982460]
- RPN1 (located in cytoplasm) [high throughput direct assay: PMID 11914276]
- RPN1 (located in endoplasmic reticulum) [high throughput direct assay: PMID 11914276]
- RPN1 (located in nucleus) [direct assay: PMID 15210724]
- RPN1 (located in proteasome storage granule) [direct assay: PMID 18504300]
- RPN1 (part of proteasome regulatory particle, base subcomplex) [direct assay: PMID 9741626]